Organism: Rattus norvegicus
Source: miRTarBase
Content: experimentally tested microRNA to target interactions; genes are those of the organism named

Repressed targets with strong evidence (1):
- Esrrg (estrogen-related receptor gamma): Luciferase reporter assay; PMID 23589079

microRNA: hsa-miR-205-5p
